Agonism, Androgen receptor leads to Reduction, Gonadotropins, circulating concentrations
Key event relationship 31, AOP-Wiki
Upstream event: Agonism, Androgen receptor
Downstream event: Reduction, Gonadotropins, circulating concentrations

Taxa (evidence): fathead minnow (low)
Life stages: Adult, reproductively mature
Sex: Female

Part of:
- Androgen receptor agonism leading to reproductive dysfunction (in repeat-spawning fish) (AOP 23)

Description:
See biological plausibility, below.

Biological plausibility:
- Circulating concentrations of steroid hormones are tightly regulated via positive and negative feedback loops that operate through endocrine, autocrine, and/or paracrine mechanisms within the hypothalamic-pituitary-gonadal axis (Norris 2007).
- Gonadotropin (luteinizing hormone [LH] and follicle-stimulating hormone [FSH]) secretion from the pituitary is a key regulator of gonadal steroid biosynthesis.
- Negative feedback of androgens or estrogens at the level of the hypothalamus and/or pituitary can reduce gonadotropin secretion by pituitary gonadotropes either indirectly due to decreased GnRH signaling from the hypothalamus or directly through intrapituitary regulators of gonadotropin expression (e.g., activin, follistatin, inhibin) (Norris 2007; Habibi and Huggard 1998).
- While similar processes of negative feedback of sex steroids on gonadotropin expression and release have been established in fish (Levavi-Sivan et al. 2010), there are many remaining uncertainties about the exact mechanisms through which feedback takes place in fish as well as other vertebrates. For example, feedback is thought to involve a complex interplay of neurotransmitter signaling, kisspeptins, and the follistatin/inhibin/activin system (Trudeau et al. 2000; Trudeau 1997; Oakley et al. 2009; Cheng et al. 2007).
- In addition, the nature of the feedback produced by androgens is dependent on the concentration, form of the androgen (e.g., aromatizable versus non-aromatizable), life-stage and likely species (Habibi and Huggard 1998; Trudeau et al. 2000; Gopurappilly et al. 2013).
- The specific mechanisms through which negative feedback of AR agonists on the hypothalamus and pituitary are mediated in fish are not fully understood.
- It is thought that GABAergic and dopaminergic neurons may be important mediators of sex steroid feedback on gonadotropin releasing hormone (GnRH) release from the hypothalamus (Trudeau et al. 2000; Trudeau 1997).
- More recent evidence also suggests an important role of kisspeptin neurons, which have been shown to express both AR and ERα are important mediators of feedback response to circulating androgen concentrations (Oakley et al. 2009).
- Follistatin expression in the pituitary has also been cited as a key regulator of gonadotropin expression that is directly regulated by androgens and estrogens (Cheng et al. 2007).
- Regardless of the exact mechanisms, negative feedback of androgens on GnRH and/or gonadotropin release from the hypothalamus and/or pituitary is a well established endocrine phenomenon.

Empirical evidence:
- There is a relatively strong body of evidence demonstrating that gonadectomy and/or treatment with potent AR antagonists can increase circulating concentrations of gonadotropins in fish and that those effects can be reversed by treatment with testosterone (reviewed in (Habibi and Huggard 1998; Levavi-Sivan et al. 2010)).
- However, we are currently unaware of any studies conducted with xenobiotic or pharmaceutical androgen agonists that measured effects on circulating gonadotropins.
- Empirical support for this linkage is largely lacking for most fish species, as antibodies capable of specifically detecting and distinguishing luteinizing hormone and follicle stimulating hormone have not yet been developed, despite many attempts.
- FSH and LH can be specifically measured for salmonids, but measurement methods for most other species are lacking.

Uncertainties and inconsistencies:
Due to uncertainties regarding the exact mechanisms through which exogenous androgens mediate a negative feedback response this initiation of a negative feedback response is not directly observable. Negative feedback would generally be inferred through a decrease in gonadotropin release and associated declines in circulating gonadotropin concentrations.

Quantitative understanding:
Given the uncertainties in the specific mechanism(s) of negative feedback that are involved and the lack of data on circulating gonadotropin concentrations following exposure to exogenous androgen agonists there is currently no quantitative understanding that would translate relative binding affinity and/or effect concentrations in an AR-mediated transcriptional activation assay into expected impacts on circulating gonadotropin concentrations.
Quantitative understanding of this linkage is largely absent for fish due to lack of established methods for measuring the gonaodotropins and uncertainties about the exact mechanisms through which androgens or androgen receptor activation may exert negative feedback control on gonadotropin secretion.

Taxonomic applicability:
At present, this relationship is assumed to operate in repeat spawning fish species with asynchronous oocyte development.
The extent to which the negative feedback mechanism proposed here is operable for fish species employing other reproductive strategies and/or for other vertebrates has not been extensively examined, to date.

References:
- Cheng GF, Yuen CW, Ge W. 2007. Evidence for the existence of a local activin follistatin negative feedback loop in the goldfish pituitary and its regulation by activin and gonadal steroids. The Journal of endocrinology 195(3): 373-384.
- Gopurappilly R, Ogawa S, Parhar IS. 2013. Functional significance of GnRH and kisspeptin, and their cognate receptors in teleost reproduction. Frontiers in endocrinology 4: 24.
- Habibi HR, Huggard DL. 1998. Testosterone regulation of gonadotropin production in goldfish. Comparative biochemistry and physiology Part C, Pharmacology, toxicology & endocrinology 119(3): 339-344.
- Levavi-Sivan B, Bogerd J, Mananos EL, Gomez A, Lareyre JJ. 2010. Perspectives on fish gonadotropins and their receptors. General and comparative endocrinology 165(3): 412-437.
- Norris DO. 2007. Vertebrate Endocrinology. Fourth ed. New York: Academic Press.
- Oakley AE, Clifton DK, Steiner RA. 2009. Kisspeptin signaling in the brain. Endocrine reviews 30(6): 713-743.
- Trudeau VL, Spanswick D, Fraser EJ, Lariviére K, Crump D, Chiu S, et al. 2000. The role of amino acid neurotransmitters in the regulation of pituitary gonadotropin release in fish. Biochemistry and Cell Biology 78: 241-259.
- Trudeau VL. 1997. Neuroendocrine regulation of gonadotropin II release and gonadal growth in the goldfish, Carassius auratus. Reviews of Reproduction 2: 55-68.